MNXR156623: EX M02457

Reaction: 5Z,8Z,11Z-Eicosatrienoic Acid (MNXM1371635) [side 1] = 5Z,8Z,11Z-Eicosatrienoic Acid (MNXM1371635) [side 2]
Mass and charge balanced. Transport between compartments.

The same reaction in each source database:
- BiGG EX_M02457_e (EX M02457): 5Z,8Z,11Z-Eicosatrienoic Acid [model boundary] = 5Z,8Z,11Z-Eicosatrienoic Acid [extracellular]
- BiGG HMR_0304 (HMR 0304): 5Z,8Z,11Z-Eicosatrienoic Acid [cytosol] = 5Z,8Z,11Z-Eicosatrienoic Acid [extracellular]
